Glucagon signaling pathway
KEGG reference pathway map04922
Class: Organismal Systems > Endocrine system

Glucagon is conventionally regarded as a counterregulatory hormone for insulin and plays a critical anti-hypoglycemic role by maintaining glucose homeostasis in both animals and humans. To increase blood glucose, glucagon promotes hepatic glucose output by increasing glycogenolysis and gluconeogenesis and by decreasing glycogenesis and glycolysis in a concerted fashion via multiple mechanisms. Glucagon also stimulates hepatic mitochondrial beta-oxidation to supply energy for glucose production. Glucagon performs its main effect via activation of adenylate cyclase. The adenylate-cyclase-derived cAMP activates protein kinase A (PKA), which then phosphorylates downstream targets, such as cAMP response element binding protein (CREB) and the bifunctional enzyme 6-phosphofructo-2-kinase/ fructose-2,6-bisphosphatase (one of the isoforms being PFK/FBPase 1, encoded by PFKFB1).

[Interactions and regulation]
* AKT activates PDE3B.
* PDE3B inhibits 3',5'-Cyclic AMP.
* 3',5'-Cyclic AMP activates PKA.
* PKA activates CREB1 group (CREB1, ATF2, ATF4, CREB3, CREB5), ITPR1/ITPR2/ITPR3, PFKFB1 and the complex of PHKA_B/PHKG + CALM by phosphorylation.
* PKA inhibits SIK2, GYS and PK by phosphorylation.
* PKA indirectly activates SMEK/PPP4C and PRKAA/PRKAB/PRKAG.
* CREB1 group changes state to CREB1 group.
* SMEK/PPP4C inhibits CRTC2 by dephosphorylation.
* CRTC2 changes state to CRTC2.
* SIK2 inhibits CRTC2 by phosphorylation.
* PRKAA/PRKAB/PRKAG inhibits ACACA/ACACB by phosphorylation.
* The complex of PHKA_B/PHKG + CALM activates PYG by phosphorylation.
* The complex of CREB1 group + CRTC2 + EP300 induces expression of PPARGC1A, SIK1, G6PC, pckA and CPT1A/CPT1B/CPT1C.
* PPARGC1A changes state to PPARGC1A.
* SIK1 inhibits CRTC2 by phosphorylation.
* GCG activates GCGR.
* GCGR activates GNAS and GNAQ.
* GNAQ activates PLCB.
* PLCB activates D-myo-Inositol 1,4,5-trisphosphate.
* D-myo-Inositol 1,4,5-trisphosphate activates ITPR1/ITPR2/ITPR3.
* GNAS activates ADCY2.
* ADCY2 activates 3',5'-Cyclic AMP.
* Calcium cation activates CAMK2 and PPP3C/PPP3R.
* PPP3C/PPP3R activates CRTC2 by dephosphorylation.
* CAMK2 indirectly activates FOXO1 by phosphorylation.
* FOXO1 changes state to FOXO1.
* The complex of PPARGC1A + NR1C1 induces expression of G6PC, pckA and CPT1A/CPT1B/CPT1C.
* The complex of PPARGC1A + FOXO1 induces expression of G6PC, pckA and CPT1A/CPT1B/CPT1C.
* Malonyl-CoA inhibits CPT1A/CPT1B/CPT1C.
* PRMT1 activates FOXO1.
* beta-D-Fructose 2,6-bisphosphate activates pfkA.
* beta-D-Fructose 2,6-bisphosphate inhibits FBP.

[Orthologs on the map]
* L-lactate dehydrogenase (LDH, ldh, K00016) [EC 1.1.1.27]: human LDHAL6A, LDHA, LDHB, LDHC, LDHAL6B
* pyruvate dehydrogenase E1 component subunit alpha (PDHA, pdhA, K00161) [EC 1.2.4.1]: human PDHA1, PDHA2; budding yeast PDA1
* pyruvate dehydrogenase E1 component subunit beta (PDHB, pdhB, K00162) [EC 1.2.4.1]: human PDHB; budding yeast PDB1
* glycogen phosphorylase (PYG, glgP, K00688) [EC 2.4.1.1]: human PYGB, PYGL, PYGM; budding yeast GPH1; E. coli malP, glgP
* glycogen synthase (GYS, K00693) [EC 2.4.1.11]: human GYS1, GYS2; budding yeast GSY1, GSY2
* 6-phosphofructokinase 1 (pfkA, PFK, K00850) [EC 2.7.1.11]: human PFKL, PFKM, PFKP; budding yeast PFK1, PFK2; E. coli pfkA
* phosphorylase kinase gamma subunit (PHKG, K00871) [EC 2.7.11.19]: human PHKG1, PHKG2
* pyruvate kinase (PK, pyk, K00873) [EC 2.7.1.40]: human PKM; budding yeast CDC19, PYK2; E. coli pykF, pykA
* glucose-6-phosphatase (G6PC, K01084) [EC 3.1.3.9]: human G6PC1, G6PC2, G6PC3
* phosphoenolpyruvate carboxykinase (GTP) (pckA, PCK, K01596) [EC 4.1.1.32]: human PCK1, PCK2
* 2,3-bisphosphoglycerate-dependent phosphoglycerate mutase (PGAM, gpmA, K01834) [EC 5.4.2.11]: human PGAM4, PGAM1, PGAM2; budding yeast GPM2, GPM1, GPM3; E. coli gpmA
* acetyl-CoA carboxylase / biotin carboxylase 2 (ACACB, K01946) [EC 6.4.1.2, 6.3.4.14, 2.1.3.15]: human ACACB
* calmodulin (CALM, K02183): human CALML6, CALML5, CALM1, CALM2, CALM3, CALML3, CALML4; budding yeast CMD1
* fructose-1,6-bisphosphatase I (FBP, fbp, K03841) [EC 3.1.3.11]: human FBP1, FBP2; budding yeast FBP1; E. coli fbp
* protein kinase A (PKA, K04345) [EC 2.7.11.11]: human PRKACA, PRKACB, PRKACG, PRKX; budding yeast TPK1, TPK3, TPK2
* serine/threonine-protein phosphatase 2B catalytic subunit (PPP3C, CNA, K04348) [EC 3.1.3.16]: human PPP3CA, PPP3CB, PPP3CC; budding yeast CNA1, CMP2
* cyclic AMP-dependent transcription factor ATF-4 (ATF4, CREB2, K04374): human ATF4
* cyclic AMP-dependent transcription factor ATF-2 (ATF2, CREBP1, K04450): human ATF2
* RAC serine/threonine-protein kinase (AKT, K04456) [EC 2.7.11.1]: human AKT3, AKT1, AKT2
* E1A/CREB-binding protein (EP300, CREBBP, K04498) [EC 2.3.1.48]: human CREBBP, EP300
* calcium/calmodulin-dependent protein kinase (CaM kinase) II (CAMK2, K04515) [EC 2.7.11.17]: human CAMK2A, CAMK2B, CAMK2D, CAMK2G
* glucagon receptor (GCGR, K04583): human GCGR
* guanine nucleotide-binding protein G(s) subunit alpha (GNAS, K04632): human GNAS
* guanine nucleotide-binding protein G(q) subunit alpha (GNAQ, K04634): human GNAQ
* inositol 1,4,5-triphosphate receptor type 1 (ITPR1, K04958): human ITPR1
* inositol 1,4,5-triphosphate receptor type 2 (ITPR2, K04959): human ITPR2
* inositol 1,4,5-triphosphate receptor type 3 (ITPR3, K04960): human ITPR3
* glucagon (GCG, K05259): human GCG
* phosphatidylinositol phospholipase C, beta (PLCB, K05858) [EC 3.1.4.11]: human PLCB1, PLCB2, PLCB3, PLCB4
* cyclic AMP-responsive element-binding protein 1 (CREB1, K05870): human CREB1
* serine/threonine-protein phosphatase 2B regulatory subunit (PPP3R, CNB, K06268): human CHP1, PPP3R1, PPP3R2, CHP2; budding yeast CNB1
* phosphorylase kinase alpha/beta subunit (PHKA_B, K07190): human PHKA1, PHKA2, PHKB
* 5'-AMP-activated protein kinase, catalytic alpha subunit (PRKAA, AMPK, K07198) [EC 2.7.11.31]: human PRKAA1, PRKAA2
* 5'-AMP-activated protein kinase, regulatory beta subunit (PRKAB, K07199): human PRKAB1, PRKAB2
* 5'-AMP-activated protein kinase, regulatory gamma subunit (PRKAG, K07200): human PRKAG2, PRKAG3, PRKAG1; budding yeast SNF4
* forkhead box protein O1 (FOXO1, K07201): human FOXO1
* alpha peroxisome proliferator-activated receptor gamma coactivator 1-alpha (PPARGC1A, PGC1A, K07202): human PPARGC1A
* peroxisome proliferator-activated receptor alpha (NR1C1, PPARA, K07294): human PPARA
* MFS transporter, SP family, solute carrier family 2 (facilitated glucose transporter), member 1 (SLC2A1, GLUT1, K07299): human SLC2A1
* MFS transporter, SP family, solute carrier family 2 (facilitated glucose transporter), member 2 (SLC2A2, GLUT2, K07593): human SLC2A2
* adenylate cyclase 2 (ADCY2, K08042) [EC 4.6.1.1]: human ADCY2
* carnitine O-palmitoyltransferase 1, liver isoform (CPT1A, K08765) [EC 2.3.1.21]: human CPT1C, CPT1A, CPT1B
* cyclic AMP-responsive element-binding protein 5 (CREB5, CREBPA, K09047): human CREB5
* cyclic AMP-responsive element-binding protein 3 (CREB3, K09048): human CREB3, CREB3L4, CREB3L2, CREB3L3, CREB3L1
* acetyl-CoA carboxylase / biotin carboxylase 1 (ACACA, K11262) [EC 6.4.1.2, 6.3.4.14, 2.1.3.15]: human ACACA, ACACB; budding yeast HFA1, ACC1
* NAD-dependent protein deacetylase sirtuin 1 (SIRT1, SIR2L1, K11411) [EC 2.3.1.286]: human SIRT1
* type I protein arginine methyltransferase (PRMT1, K11434) [EC 2.1.1.319]: human PRMT1; budding yeast HMT1
* glucokinase (GCK, K12407) [EC 2.7.1.2]: human GCK
* cGMP-inhibited 3',5'-cyclic phosphodiesterase B (PDE3B, K13296) [EC 3.1.4.17]: human PDE3A, PDE3B
* serine/threonine-protein phosphatase 4 catalytic subunit (PPP4C, K15423) [EC 3.1.3.16]: human PPP4C; budding yeast PPH3
* serine/threonine-protein kinase SIK2 (SIK2, K16311) [EC 2.7.11.1]: human SIK2
* CREB-regulated transcription coactivator 2 (CRTC2, TORC2, K16333): human CRTC2
* protein phosphatase 4 regulatory subunit 3 (SMEK, PPP4R3, K17491): human PPP4R3C, PPP4R3A, PPP4R3B; budding yeast PSY2
* serine/threonine-protein kinase SIK1 (SIK1, K19008) [EC 2.7.11.1]: human SIK, SIK1
* 6-phosphofructo-2-kinase / fructose-2,6-biphosphatase 1 (PFKFB1, K19028) [EC 2.7.1.105, 3.1.3.46]: human PFKFB1
* carnitine O-palmitoyltransferase 1, muscle isoform (CPT1B, K19523) [EC 2.3.1.21]: human CPT1B
* carnitine O-palmitoyltransferase 1, brain isoform (CPT1C, K19524) [EC 2.3.1.21]: human CPT1C

[Compounds]
* Pyruvate (C00022)
* Acetyl-CoA (C00024)
* 2-Oxoglutarate (C00026)
* D-Glucose (C00031)
* Oxaloacetate (C00036)
* Acyl-CoA (C00040)
* Succinate (C00042)
* Phosphoenolpyruvate (C00074)
* Calcium cation (C00076)
* Malonyl-CoA (C00083)
* D-Fructose 6-phosphate (C00085)
* D-Glucose 1-phosphate (C00103)
* Fumarate (C00122)
* (S)-Malate (C00149)
* Citrate (C00158)
* Glycogen (C00182)
* (S)-Lactate (C00186)
* 3-Phospho-D-glycerate (C00197)
* Isocitrate (C00311)
* D-Fructose 1,6-bisphosphate (C00354)
* 3',5'-Cyclic AMP (C00575)
* 2-Phospho-D-glycerate (C00631)
* beta-D-Fructose 2,6-bisphosphate (C00665)
* alpha-D-Glucose 6-phosphate (C00668)
* beta-D-Glucose 6-phosphate (C01172)
* D-myo-Inositol 1,4,5-trisphosphate (C01245)

[Related pathways]
* Glycolysis / Gluconeogenesis (map00010)
* Citrate cycle (TCA cycle) (map00020)
* Fatty acid biosynthesis (map00061)
* Oxidative phosphorylation (map00190)
* Calcium signaling pathway (map04020)
* cAMP signaling pathway (map04024)
* FoxO signaling pathway (map04068)
* Insulin signaling pathway (map04910)

[References]
* Jiang G and Zhang BB. Glucagon and regulation of glucose metabolism. Am J Physiol Endocrinol Metab 284:E671-8 (2003) doi:10.1152/ajpendo.00492.2002
* Rui L. Energy metabolism in the liver. Compr Physiol 4:177-97 (2014) doi:10.1002/cphy.c130024
* Jitrapakdee S. Transcription factors and coactivators controlling nutrient and hormonal regulation of hepatic gluconeogenesis. Int J Biochem Cell Biol 44:33-45 (2012) doi:10.1016/j.biocel.2011.10.001
* Desvergne B et al. Transcriptional regulation of metabolism. Physiol Rev 86:465-514 (2006) doi:10.1152/physrev.00025.2005
* Hardie DG. Organismal carbohydrate and lipid homeostasis. Cold Spring Harb Perspect Biol 4:a006031 (2012) doi:10.1101/cshperspect.a006031
* Hasenour CM et al. Emerging role of AMP-activated protein kinase in endocrine control of metabolism in the liver. Mol Cell Endocrinol 366:152-62 (2013) doi:10.1016/j.mce.2012.06.018
* Quesada I et al. Physiology of the pancreatic alpha-cell and glucagon secretion: role in glucose homeostasis and diabetes. J Endocrinol 199:5-19 (2008) doi:10.1677/JOE-08-0290
* Oh KJ et al. CREB and FoxO1: two transcription factors for the regulation of hepatic gluconeogenesis. BMB Rep 46:567-74 (2013) doi:10.5483/BMBRep.2013.46.12.248
* Cheng A and Saltiel AR. More TORC for the gluconeogenic engine. Bioessays 28:231-4 (2006) doi:10.1002/bies.20375
* Altarejos JY and Montminy M. CREB and the CRTC co-activators: sensors for hormonal and metabolic signals. Nat Rev Mol Cell Biol 12:141-51 (2011) doi:10.1038/nrm3072
* Pernicova I and Korbonits M. Metformin--mode of action and clinical implications for diabetes and cancer. Nat Rev Endocrinol 10:143-56 (2014) doi:10.1038/nrendo.2013.256
* Hirota K and Fukamizu A. Transcriptional regulation of energy metabolism in the liver. J Recept Signal Transduct Res 30:403-9 (2010) doi:10.3109/10799893.2010.509730
* Chalkiadaki A and Guarente L. Metabolic signals regulate SIRT1 expression. EMBO Rep 12:985-6 (2011) doi:10.1038/embor.2011.179
* Chalkiadaki A and Guarente L. Sirtuins mediate mammalian metabolic responses to nutrient availability. Nat Rev Endocrinol 8:287-96 (2012) doi:10.1038/nrendo.2011.225
* Tang BL and Chua CE. Is systemic activation of Sirt1 beneficial for ageing-associated metabolic disorders? Biochem Biophys Res Commun 391:6-10 (2010) doi:10.1016/j.bbrc.2009.11.016
* Ozcan L et al. Calcium signaling through CaMKII regulates hepatic glucose production in fasting and obesity. Cell Metab 15:739-51 (2012) doi:10.1016/j.cmet.2012.03.002
* Wang Y et al. Inositol-1,4,5-trisphosphate receptor regulates hepatic gluconeogenesis in fasting and diabetes. Nature 485:128-32 (2012) doi:10.1038/nature10988
* PubMed ids linked to this entry: 12626323, 16479585, 16601267, 18669612, 19912989, 20735177, 21346730, 21941300, 22004992, 22249520, 22495310, 22503562, 22550228, 22796337, 24238363, 24393785, 24692138
